Pathway figure: KEGG pathway network diagram of tricarboxylic acid cycle
Paper: Transcriptome sequencing and analysis reveals the molecular mechanism of skeletal muscle atrophy induced by denervation. Xin Chen, et al. Ann Transl Med. 2021 Apr;9(8):697. PMC8106053, F13

Caption: KEGG pathway network diagram of tricarboxylic acid cycle. On the KEGG pathway map, red represents up-regulated genes, and green represents down-regulated genes in TA muscles after sciatic nerve transection. KEGG, Kyoto Encyclopedia of Genes and Genomes; TA, tibialis anterior.
